Organism: Homo sapiens
Source: HGNC, mainclass

Members (4):
LIMS1, LIMS2, LIMS3, LIMS4

Category: LIMS zinc finger family